# 2,6-dichlorohydroquinone,FADH2:oxygen oxidoreductase (dechlorinating)
KEGG reaction R12627

[Equation]
2,6-Dichlorohydroquinone + FADH2 + Oxygen <=> 2-Chloro-6-hydroxy-1,4-benzoquinone + FAD + Cl- + H2O
